Regulon: GalR regulon
Species: Streptococcus pneumoniae TIGR4
Database: RegPrecise 3
Biological process: Galactose utilization
Effector: Galactose
Regulator family: LacI
Regulator locus tag: SP_1854
Regulog: GalR - Streptococcaceae
Regulator type: Transcription factor
Regulation mode: repressor
Size: 3 genes in 2 operons
Method: comparative genomics reconstruction; positions are relative to the first gene's start codon

Regulated operons:
Operon galK-galT
  Site: GATATTTTACTAAAATTTT at -116 (score 6.2)
  galK (SP_1853): Galactokinase (EC 2.7.1.6)
  galT (SP_1852): Galactose-1-phosphate uridylyltransferase (EC 2.7.7.10)
Operon galR
  Site: AAAATTTTAGTAAAATATC at -67 (score 6)
  galR (SP_1854): Galactose utilization transcriptional regulator GalR, LacI family
